Sco-GEM: Biosynthesis of type II polyketide products
Organism: Streptomyces coelicolor A3(2)
9 reactions and 9 genes.
The model file names no subsystems; reactions are grouped by the subsystem or pathway that their identifiers have in BiGG, VMH, KEGG or MetaCyc, so a group may be only a fragment of its pathway.

- 7,9,12-Octaketide intermediate 3 -> Octaketide bicyclic intermediate + H2O in the cytoplasm. actIV cyclase, encoded by SCO5091. KEGG R09305; MetaNetX MNXR112736.
- Octaketide bicyclic intermediate + H+ + NADPH -> (S)-Chiral alcohol + NADP+ in the cytoplasm. hydroxylacyl-CoA dehydrogenase, encoded by SCBAC20F6.15 [SCO5072]. KEGG R09306; MetaNetX MNXR112737.
- (S)-Chiral alcohol <-> (S)-Hemiketal in the cytoplasm. R09307, encoded by SCBAC20F6.15 [SCO5072]. KEGG R09307; MetaNetX MNXR112738.
- (S)-Hemiketal -> (S)-DNPA + H2O in the cytoplasm. actVI dehydratase, encoded by SCBAC20F6.14c [SCO5071] or SCBAC20F6.15 [SCO5072] or SCBAC20F6.17 [SCO5074]. KEGG R09308; MetaNetX MNXR112739.
- (S)-DNPA + H+ + NADPH <-> 6-Deoxydihydrokalafungin + NADP+ in the cytoplasm. actVI oxidoreductase, encoded by SCK15.25 [SCO5023] or SCO5075. KEGG R06695; MetaNetX MNXR110461.
- 6-Deoxydihydrokalafungin + O2 -> Dihydrokalafungin + H2O in the cytoplasm. actVA-5/actVB monooxygenase, encoded by (SCO5080 and SCO5092) or SCO5081. KEGG R06696; MetaNetX MNXR110462.
- Dihydrokalafungin + H2O + NADH -> acyl carrier protein (specific to actinorhodin PKS) + Dihydrokalafungin dihydroquinone form + NAD+ in the cytoplasm. R09312, encoded by SCO5080 and SCO5092. KEGG R09312; MetaNetX MNXR139690.
- Dihydrokalafungin dihydroquinone form + Reduced FMN + O2 <-> FMN + H2O + Hydroxylated dihydrokalafungin in the cytoplasm. dihydrokalafungin-dihydroquinone,FMNH2:oxygen oxidoreductase (hydroxylating), encoded by SCO5080. KEGG R09313; MetaNetX MNXR139691.
- 6-Deoxydihydrokalafungin + Reduced FMN + O2 -> Dihydrokalafungin + FMN + H2O + 2 H+ in the cytoplasm. R09314, encoded by SCO5080. KEGG R09314; MetaNetX MNXR112745.

Genes: SCO5091, SCBAC20F6.15, SCBAC20F6.14c, SCBAC20F6.17, SCK15.25, SCO5075, SCO5080, SCO5092, SCO5081